Pathway: protein lipoylation via endogenous pathway
Organism: Yarrowia lipolytica (strain CLIB 122 / E 150) (Yeast) (Candida lipolytica)

Class: Protein modification

Sub-pathway: protein N(6)-(lipoyl)lysine from octanoyl-[acyl-carrier-protein]
Step 2 of 2: Lipoyl synthase, mitochondrial, gene YALI0E10571g, UniProt Q6C6C6, EC 2.8.1.8
  [[Fe-S] cluster scaffold protein carrying a second [4Fe-4S](2+) cluster] + N(6)-octanoyl-L-lysyl-[protein] + 2 oxidized [2Fe-2S]-[ferredoxin] + 2 S-adenosyl-L-methionine + 4 H(+) = [[Fe-S] cluster scaffold protein] + N(6)-[(R)-dihydrolipoyl]-L-lysyl-[protein] + 4 Fe(3+) + 2 hydrogen sulfide + 2 5'-deoxyadenosine + 2 L-methionine + 2 reduced [2Fe-2S]-[ferredoxin] [RHEA:16585]
  Cofactors: [4Fe-4S] cluster
  Location: Mitochondrion
  Function: Catalyzes the radical-mediated insertion of two sulfur atoms into the C-6 and C-8 positions of the octanoyl moiety bound to the lipoyl domains of lipoate-dependent enzymes, thereby converting the octanoylated domains into lipoylated derivatives.
  Evidence for the pathway: by sequence model
